Automatic matches of the figure's words to Homo sapiens gene names (unchecked): PDC, CS, GAPDH

Caption: Metabolic pathways for organic acid production in acetic acid bacteria, showing the tricarboxylic acid (TCA) cycle and pentose phosphate pathway (PPP). Multiple arrows indicate that various metabolic reactions are involved. Adapted from (Mamlouk and Gullo, 2013; Matsushita et al., 2016; De Vuyst et al., 2017)
Paper: Bioleaching for critical metal recovery from bauxite residue- unlocking waste valorization. Fernanda Soto-Montandon, et al. Front Bioeng Biotechnol. 2025 Nov 26;13(NA). PMC12689584, F6
Pathway figure: Metabolic pathways for organic acid production in acetic acid bacteria, showing the tricarboxylic acid (TCA) cycle and pentose phosphate pathway (PPP)
